One subsystem of iRhto1108C (BioModels MODEL2408140001), a genome-scale metabolic model of an unnamed organism: 51 reactions and 39 genes.
The model assigns no subsystems; reactions are grouped by the KEGG pathway of their KEGG reaction, so a group may be only a fragment of its pathway.

reaction | equation | compartment | EC | gene rule | PMID
ethanolamine kinase | ATP + ethanolamine → ADP + O-phosphoethanolamine + H+ | cytoplasm | 2.7.1.82 | CKI1 [rt7614] | -
glycerol-3-phosphate dehydrogenase (NAD) | dihydroxyacetone phosphate + H+ + NADH ⇌ glycerol 3-phosphate + NAD | cytoplasm | 1.1.1.8 | GPD1 [rt3786] or GPD2 [rt6208] | 28928432
Acetylcholine acetylhydrolase | Acetylcholine + H2O ⇌ acetate + choline + H+ | cytoplasm | 3.1.1.7 | rt3378 | -
choline kinase | ATP + choline → ADP + choline phosphate + H+ | cytoplasm | 2.7.1.32 | CKI1 [rt7614] | -
choline phosphate cytididyltransferase | choline phosphate + CTP + H+ → CDP-choline + diphosphate | cytoplasm | 2.7.7.15 | PCT1 [rt2172] | -
Dihydroxyacetone phosphate acyltransferase | Acyl-CoA + dihydroxyacetone phosphate → Acylglycerone phosphate + CoA | endoplasmic reticulum membrane | 2.3.1.42 | GNPAT_rt [rt5001] | -
Acylglycerone-phosphate reductase | Acylglycerone phosphate + H+ + NADPH → 1-Acyl-sn-glycerol 3-phosphate + NADP(+) | endoplasmic reticulum membrane | 1.1.1.101 | AYR1_rt [rt7207] | -
1-Acyl-sn-glycerol-3-phosphate acyltransferase | 1-Acyl-sn-glycerol 3-phosphate + Acyl-CoA → CoA + Phosphatidate | endoplasmic reticulum membrane | 2.3.1.51 | ALE1 [rt7662] and (ALE1 [rt7662] or SLC1 [rt2059]) | -
CDP-diacylglycerol synthase | CTP + H+ + Phosphatidate → CDP-diacylglycerol + diphosphate | endoplasmic reticulum membrane | 2.7.7.41 | CDS1 [rt4513] | -
PS synthase | CDP-diacylglycerol + L-serine → CMP + 2 H+ + Phosphatidyl-L-serine | endoplasmic reticulum membrane | 2.7.8.8 | CHO1 [rt3215] | -
PI synthase | CDP-diacylglycerol + myo-inositol → CMP + H+ + 1-Phosphatidyl-1D-myo-inositol | endoplasmic reticulum membrane | 2.7.8.11 | PIS1 [rt6753] | -
PA phosphatase | H2O + Phosphatidate → Diacylglycerol + phosphate | endoplasmic reticulum membrane | 3.1.3.4 | PAH1 [rt4117] | -
Ethanolaminephosphotransferase | CDP-ethanolamine + Diacylglycerol → CMP + H+ + Phosphatidylethanolamine | endoplasmic reticulum membrane | 2.7.8.1 | EPT1 [rt2983] | -
PE methyltransferase | S-adenosyl-L-methionine + Phosphatidylethanolamine → S-adenosyl-L-homocysteine + H+ + Phosphatidyl-N-methylethanolamine | endoplasmic reticulum membrane | 2.1.1.17 | CHO2 [rt2279] or OPI3 [rt4380] | -
Phosphatidyl-N-methylethanolamine methyltransferase | S-adenosyl-L-methionine + Phosphatidyl-N-methylethanolamine → S-adenosyl-L-homocysteine + H+ + Phosphatidyl-N,N-dimethylethanolamine | endoplasmic reticulum membrane | 2.1.1.71 | OPI3 [rt4380] | -
Phosphatidyl-N,N-dimethylethanolamine methyltransferase | S-adenosyl-L-methionine + Phosphatidyl-N,N-dimethylethanolamine → S-adenosyl-L-homocysteine + H+ + Phosphatidylcholine | endoplasmic reticulum membrane | 2.1.1.71 | OPI3 [rt4380] | -
Phospholipase A2 or B (PC) | H2O + Phosphatidylcholine → 1-Acyl-sn-glycero-3-phosphocholine + Fatty acid (from lipid) + H+ | endoplasmic reticulum membrane | 3.1.1.4 | NTE1 [rt5941] | -
Phospholipase A1 or B (PC) | 1-Acyl-sn-glycero-3-phosphocholine + H2O → Fatty acid (from lipid) + sn-glycero-3-phosphocholine + H+ | endoplasmic reticulum membrane | 3.1.1.5 | NTE1 [rt5941] | -
Cholinephosphotransferase | CDP-choline + Diacylglycerol → CMP + H+ + Phosphatidylcholine | endoplasmic reticulum membrane | 2.7.8.2 | EPT1 [rt2983] or CPT1 [rt0720] | -
DAG kinase | CTP + Diacylglycerol → CDP + H+ + Phosphatidate | endoplasmic reticulum membrane | 2.7.1.174 | DGK1 [rt1788] | -
Dihydroxyacetone phosphate acyltransferase | Acyl-CoA + dihydroxyacetone phosphate → Acylglycerone phosphate + CoA | lipid particle | 2.3.1.42 | GNPAT_rt [rt5001] | -
Acylglycerone-phosphate reductase | Acylglycerone phosphate + H+ + NADPH → 1-Acyl-sn-glycerol 3-phosphate + NADP(+) | lipid particle | 1.1.1.101 | AYR1_rt [rt7207] | -
1-Acyl-sn-glycerol-3-phosphate acyltransferase | 1-Acyl-sn-glycerol 3-phosphate + Acyl-CoA → CoA + Phosphatidate | lipid particle | 2.3.1.51 | SLC1 [rt2059] or TGL5 [rt1378] | -
Glycerol-3-phosphate acyltransferase | Acyl-CoA + glycerol 3-phosphate → 1-Acyl-sn-glycerol 3-phosphate + CoA | endoplasmic reticulum membrane | 2.3.1.15 | GPT2 [rt2297] and (SCT1 [rt7067] or GPT2 [rt2297]) | -
Glycerol-3-phosphate acyltransferase | Acyl-CoA + glycerol 3-phosphate → 1-Acyl-sn-glycerol 3-phosphate + CoA | lipid particle | 2.3.1.15 | GPT2 [rt2297] | -
CDP-diacylglycerol synthase | CTP + H+ + Phosphatidate → CDP-diacylglycerol + diphosphate | mitochondrial membrane | 2.7.7.41 | CDS1 [rt4513] | -
Phosphatidylglycerolphosphate synthase | CDP-diacylglycerol + glycerol 3-phosphate → CMP + H+ + 1-(3-sn-Phosphatidyl)-sn-glycerol 3-phosphate | mitochondrial membrane | 2.7.8.5 | PGS1 [rt4228] | -
PGP phosphatase | H2O + 1-(3-sn-Phosphatidyl)-sn-glycerol 3-phosphate → Phosphatidylglycerol + phosphate | mitochondrial membrane | 3.1.3.27 | GEP4 [rt2532] | -
Cardiolipin synthase | CDP-diacylglycerol + Phosphatidylglycerol → Cardiolipin + CMP + H+ | mitochondrial membrane | 2.7.8.41 | CRD1 [rt8047] | -
Cardiolipin acylhydrolase (1MLCL forming) | Cardiolipin + H2O → 1-Monolysocardiolipin + Fatty acid (from lipid) + H+ | mitochondrial membrane | 3.1.1.- | unknown gene | -
Monolysocardiolipin acyltransferase | 1-Monolysocardiolipin + Phosphatidylcholine ⇌ 1-Acyl-sn-glycero-3-phosphocholine + Cardiolipin | mitochondrial membrane | 2.3.1.- | TAZ1 [rt8106] | -
Monolysocardiolipin acyltransferase | 3-Monolysocardiolipin + Phosphatidylcholine ⇌ 1-Acyl-sn-glycero-3-phosphocholine + Cardiolipin | mitochondrial membrane | 2.3.1.- | TAZ1 [rt8106] | -
LysoPC acyltransferase | 1-Acyl-sn-glycero-3-phosphocholine + Acyl-CoA → CoA + Phosphatidylcholine | mitochondrial membrane | 2.3.1.23 | TAZ1 [rt8106] | -
Phospholipase A2 or B (PC) | H2O + Phosphatidylcholine → 1-Acyl-sn-glycero-3-phosphocholine + Fatty acid (from lipid) + H+ | mitochondrial membrane | 3.1.1.4 | rt4445 | -
Phospholipase A1 or B (PC) | 1-Acyl-sn-glycero-3-phosphocholine + H2O → Fatty acid (from lipid) + sn-glycero-3-phosphocholine + H+ | mitochondrial membrane | 3.1.1.5 | rt5790 | -
Cardiolipin acylhydrolase (3MLCL forming) | Cardiolipin + H2O → 3-Monolysocardiolipin + Fatty acid (from lipid) + H+ | mitochondrial membrane | 3.1.1.- | unknown gene | -
Phospholipase C (PG) | H2O + Phosphatidylglycerol → Diacylglycerol + glycerol 3-phosphate + H+ | mitochondrial membrane | 3.1.4.- | PGC1 [rt3355] | -
PA phosphatase | H2O + Phosphatidate → Diacylglycerol + phosphate | vacuolar membrane | 3.1.3.4 | DPP1 [rt4719] | -
PS decarboxylate | 2 H+ + Phosphatidyl-L-serine → CO2 + Phosphatidylethanolamine | mitochondrial membrane | 4.1.1.65 | PSD1 [rt6186] or rt2136 or rt2529 | -
Phospholipase A2 or B (PE) | H2O + Phosphatidylethanolamine → 1-Acyl-sn-glycero-3-phosphoethanolamine + Fatty acid (from lipid) + H+ | mitochondrial membrane | 3.1.1.4 | rt4445 | -
Phospholipase A1 or B (PE) | 1-Acyl-sn-glycero-3-phosphoethanolamine + H2O → Fatty acid (from lipid) + sn-glycero-3-phosphoethanolamine + H+ | mitochondrial membrane | 3.1.1.5 | rt5790 | -
PS decarboxylate | 2 H+ + Phosphatidyl-L-serine → CO2 + Phosphatidylethanolamine | Golgi membrane | 4.1.1.65 | PSD2 [rt3078] or rt0683 or rt2529 | -
PS decarboxylate | 2 H+ + Phosphatidyl-L-serine → CO2 + Phosphatidylethanolamine | vacuolar membrane | 4.1.1.65 | PSD2 [rt3078] or rt0683 or rt2529 | -
Phospholipase A2 or B (PC) | H2O + Phosphatidylcholine → 1-Acyl-sn-glycero-3-phosphocholine + Fatty acid (from lipid) + H+ | cell envelope | 3.1.1.4 | PLB1 [rt4017] | -
Phospholipase A1 or B (PC) | 1-Acyl-sn-glycero-3-phosphocholine + H2O → Fatty acid (from lipid) + sn-glycero-3-phosphocholine + H+ | cell envelope | 3.1.1.5 | PLB1 [rt4017] | -
Phospholipase A2 or B (PE) | H2O + Phosphatidylethanolamine → 1-Acyl-sn-glycero-3-phosphoethanolamine + Fatty acid (from lipid) + H+ | cell envelope | 3.1.1.4 | PLB1 [rt4017] | -
Phospholipase A1 or B (PE) | 1-Acyl-sn-glycero-3-phosphoethanolamine + H2O → Fatty acid (from lipid) + sn-glycero-3-phosphoethanolamine + H+ | cell envelope | 3.1.1.5 | PLB1 [rt4017] | -
Phospholipase D (PC) | H2O + Phosphatidylcholine → choline + H+ + Phosphatidate | cell envelope | 3.1.4.4 | SPO14 [rt5655] or rt8446 | -
glycerol-3-phosphate dehydrogenase (NAD) | dihydroxyacetone phosphate + H+ + NADH → glycerol 3-phosphate + NAD | peroxisome | 1.1.1.8 | GPD1 [rt3786] | 28928432
glycerol-3-phosphate dehydrogenase (fad) | FAD + glycerol 3-phosphate + H+ → dihydroxyacetone phosphate + FADH2 | mitochondrion | 1.1.5.3 | GUT2 [rt2671] | -
glycerol-3-phosphate dehydrogenase (NAD) | dihydroxyacetone phosphate + H+ + NADH → glycerol 3-phosphate + NAD | mitochondrion | 1.1.1.8 | GPD2 [rt6208] | - Closed in the default model.

Subsystem: Glycerophospholipid metabolism